Tuba1a mouse PMID:17218254
GO-CAM causal activity model. Organism: Mus musculus.

Activities:
1. activity of Tuba1a [mutant phenotype: PMID 17218254]
   part of: cerebellar cortex morphogenesis [PMID 17218254]

2. activity of Tuba1a [mutant phenotype: PMID 17218254]
   part of: neuron migration [PMID 17218254]

3. activity of Tuba1a [mutant phenotype: PMID 17218254]
   part of: hippocampus development [PMID 17218254]

4. activity of Tuba1a [mutant phenotype: PMID 17218254]
   part of: adult locomotory behavior [PMID 17218254]

5. activity of Tuba1a [mutant phenotype: PMID 17218254]
   part of: memory [PMID 17218254]

6. activity of Tuba1a [mutant phenotype: PMID 17218254]
   part of: visual learning [PMID 17218254]

7. activity of Tuba1a [mutant phenotype: PMID 17218254]
   part of: adult behavior [PMID 17218254]

8. protein heterodimerization activity, enabled by Tuba1a [mutant phenotype: PMID 17218254]

9. GTP binding, enabled by Tuba1a [mutant phenotype: PMID 17218254]

Gene products: Tuba1a